Organism: Homo sapiens

Ligands in cell-cell communication lists:
- WNT7A (Protein Wnt-7a): listed by ICELLNET v2; Wnt pathway; PMID 30026314
- WNT7B (Protein Wnt-7b): listed by ICELLNET v2; Wnt pathway; PMID 30026314

Receptor: ADGRA2+RECK+FZD5+LRP6